Kinase: Ripk4 (receptor-interacting serine-threonine kinase 4)
Species: Mus musculus
Database: PhosphoSitePlus kinase-substrate dataset
Notation: residue and position, then seven residues on each side, with modifiable residues in lower case

Substrates (1):
- Irf6 (interferon regulatory factor 6): S90 LRCALNKsREFNLMY in IRF (in vitro); S424 GsVRLQIstPDIKDN (in vivo and in vitro); S413 FSGDFTRsFDSGsVR (in vivo and in vitro)
